# CDC2-CCNB1-PTCH1 complex

Organism: Homo sapiens

## Subunits
G2/mitotic-specific cyclin-B1 (CCNB1, UniProt P14635). Essential for the control of the cell cycle at the G2/M (mitosis) transition.
Cell division protein kinase 1 (CDK1, UniProt P06493), EC 2.7.11.22; 2.7.11.23. Plays a key role in the control of the eukaryotic cell cycle. It is required in higher cells for entry into S-phase and mitosis. p34 is a component of the kinase complex that phosphorylates the repetitive C-terminus of RNA polymerase II
Protein patched homolog 1 (PTCH1, UniProt Q13635). Acts as a receptor for sonic hedgehog (SHH), indian hedgehog (IHH) and desert hedgehog (DHH). Associates with the smoothened protein (SMO) to transduce the hedgehog's proteins signal. Seems to have a tumor suppressor function, as inactivation of this protein is probably a necessary, if not sufficient step for tumorigenesis.